# Gluconapin
KEGG compound C08415
Also called: 3-Butenylglucosinolate

Properties:
- Formula: C11H19NO9S2
- Exact mass: 373.0501
- Mol weight: 373.40

Pathways:
- Glucosinolate biosynthesis (map00966)

Classification:
- Phytochemical compounds > Amino acid related compounds > Glucosinolates > Glucosinolates derived from methionine

Cross-references:
- CAS: 19041-09-9
- PubChem: 10611
- KNApSAcK: C00007586
- NIKKAJI: J640.783H
